# Amodiaquine
KEGG compound C07626

## Properties
* Formula: C20H22ClN3O
* Exact mass: 355.1451
* Mol weight: 355.86

## Comment
* Same as: D02922

## Cross-references
* CAS: 86-42-0
* PubChem: 9828
* PDB-CCD: CQA[PDBj]
* NIKKAJI: J4.258G
